Parallel pathways for the replication checkpoint-dependent transcriptional regulation in budding yeast
Linking DNA replication checkpoint to MBF cell-cycle transcription reveals a distinct class of G1/S genes. Francisco M Bastos de Oliveira, et al. EMBO J. 2012 Apr 4;31(7):1798-1810. PMC3321206, F8

(A) Parallel pathways for the replication checkpoint-dependent transcriptional regulation in budding yeast. Upon replication stress, Rad53 induces the expression of DDR genes via Dun1/Crt1 pathway and de-represses transcription of MBF-dependent targets required for replication stress response. (B) Regulation of TOS4 as a prototypical example of SBF-to-MBF subunit switch. TOS4 transcription is regulated via subunit switching and replication checkpoint signalling. During G1, SBF binds to TOS4 promoter and activates transcription. Upon entry into S phase, SBF dissociates from the TOS4 promoter in a Clb/CDK1-dependent manner leaving TOS4 promoter available for binding of MBF and its co-repressor Nrm1. In response to replication stress, Nrm1 dissociates from MBF in response to replication checkpoint activation leading to transcriptional de-repression of TOS4. (C) Proposed importance of SBF-to-MBF subunit switching. The SBF/MBF switch on G1/S promoters provides a fail-safe mechanism that prevents loss of periodicity and hyperaccumulation of dosage-sensitive genes during G1 in case of MBF loss of function. (*) Indicate loss of periodicity in case of MBF ‘malfunction'.
